EC 3.2.1.202: endo-chitodextrinase

Other names: chitodextrinase; endolytic chitodextrinase; periplasmic chitodextrinase
Class: Hydrolases (EC 3.-.-.-) > Glycosylases (EC 3.2.-.-) > Glycosidases, i.e. enzymes hydrolyzing O- and S-glycosyl compounds (EC 3.2.1.-)
Reaction catalysed:
- Hydrolysis of chitodextrins, releasing N,N'-diacetylchitobiose and small amounts of N,N',N''-triacetylchitotriose
Comments:
- The enzyme, characterized from the bacterium Vibrio furnissii, is an endo-cleaving chitodextrinase that participates in the the chitin catabolic pathway found in members of the Vibrionaceae.
- Unlike EC 3.2.1.14, it has no activity on chitin.
- The smallest substrate is a tetrasaccharide, and the final products are N,N'-diacetylchitobiose and small amounts of N,N',N''-triacetylchitotriose. cf. EC 3.2.1.200 and EC 3.2.1.201.
Pathways recorded on its proteins:
- Glycan degradation; chitin degradation (1)

Swiss-Prot proteins (1 in 1 organisms):
- Vibrio furnissii: endo I (P96156)
